Organism: Homo sapiens

Regulation collected from pathway and interaction resources:
1. EIF2AK2 (Interferon-induced, double-stranded RNA-activated protein kinase) activates [this gene product] [BioGRID, HINT, HPRD, Lit-BM-17, PhosphoPoint, Wang; PMID 10320367, 10400669, 11438536, 11438540, 32707033, 35271311, 10684936]
2. ADAR (Double-stranded RNA-specific adenosine deaminase) activates [this gene product] [HINT, Wang; PMID 33961781, 35271311]
3. CDK2 (Cyclin-dependent kinase 2) acts on [this gene product] [HPRD, PhosphoSite, Sparser, iPTMnet, phosphoELM; PMID 32123579, 33473134]
4. PRKCB (Protein kinase C beta type) activates [this gene product] [PhosphoSite, SIGNOR, iPTMnet; PMID 18097023, 20870937]
5. AKT1 (RAC-alpha serine/threonine-protein kinase) activates [this gene product] [PhosphoSite, SIGNOR, Wang, iPTMnet; PMID 20870937]
6. ATR (Serine/threonine-protein kinase ATR) acts on [this gene product] [SPIKE; PMID 18077418]
7. Signalling regulators without a cited paper, each acts on [this gene product]: ATM [SPIKE]; PRKDC [PhosphoPoint]
8. AR (Androgen receptor) regulates transcription of [this gene product] [HTRIdb; PMID 20610535]
9. ILF2 (Interleukin enhancer-binding factor 2) regulates transcription of [this gene product] [TRRUST; PMID 11739746]
10. hsa-miR-7-5p targets the mRNA of [this gene product] [miRTarBase; PMID 27519414]
11. Phosphorylation at Thr363 by CDK2 [PhosphoSite]
12. Phosphorylation at Thr364 by CDK2 [HPRD, PhosphoSite, phosphoELM]
13. Phosphorylation at Thr368 by CDK2 [HPRD, PhosphoSite, phosphoELM]
14. Phosphorylation at Ser382 by CDK2 [HPRD, PhosphoSite, Sparser, phosphoELM; PMID 33473134]
15. Phosphorylation at Ser384 by CDK2 [HPRD, PhosphoSite, phosphoELM]
16. Phosphorylation at Ser647 by PRKCB [PhosphoSite, SIGNOR; PMID 20870937]; AKT1 [PhosphoSite, SIGNOR; PMID 20870937]
17. Phosphorylation at Ser651 by PRKCB [PhosphoSite]; AKT1 [PhosphoSite]
18. Binding partners, no direction known: DHX9 [HINT, HPRD; PMID 23986595, 35271311, 12946349]; FUS [HINT, HPRD, Lit-BM-17, SPIKE; PMID 11438536, 27460707, 35271311, 16713569]; GDF9 [HPRD, SPIKE; PMID 16169070]; HNRNPC [BioGRID, HINT; PMID 18337511, 33961781, 35271311]; ILF2 [BioGRID, HINT, InnateDB, SPIKE; PMID 11739746, 20808282, 23986595, 33961781, 35271311, 17389650, 16189514]; KRTAP4-12 [HPRD, SPIKE; PMID 16189514, 16713569]; MAGEA11 [HPRD, SPIKE; PMID 16189514]; MDFI [HPRD, SPIKE; PMID 16189514, 16713569]; NDRG1 [HPRD, SPIKE; PMID 17220478, 17145710]; PLSCR1 [HPRD, SPIKE; PMID 16189514, 16713569]; PRMT1 [HINT, HPRD, IntAct, Lit-BM-17, SPIKE; PMID 10749851, 11850402, 16879614, 35271311, 17145710]; TRIP6 [HPRD, SPIKE; PMID 16189514, 16713569]; XPO5 [HINT, HPRD, Lit-BM-17, SPIKE; PMID 11777942, 15254228, 17765891, 16189514]; ZNF346 [HINT, HPRD, Lit-BM-17; PMID 15254228, 33961781, 35271311]

Intercellular roles and location: ecm, extracellular, intracellular, transmembrane, transmembrane predicted

Target: ILF3
Identifier: Q12906
Protein name: Interleukin enhancer-binding factor 3